PRKAR2B (protein kinase, cAMP-dependent, regulatory, type II, beta)
Signalling relations curated in SPIKE. Organism: Homo sapiens.

Member of: PKA regulatory subunit [cytosol] (family)